Pathway figure: Dengue virus and the host innate immune response
Paper: Dengue virus and the host innate immune response. Naoko Uno, et al. Emerg Microbes Infect. 2018;7:167. PMC6177401, F3
Automatic matches of the figure's words to Homo sapiens gene names (unchecked): TLR4, TYK2, JAK1, C9, C4B, IRF9, C6, C5, STAT2, STAT1

Caption: a Type I IFN signaling (green): Binding of type I IFN to IFNα/β receptors (IFNARs) stimulates IFN-stimulated gene (ISG) expression that results in antiviral activity. These cytokines bind to on the surface of nearby or infected cells, activating the Janus kinase (JAK)/signal transducer and activator of transcription (STAT) pathway. JAK1 and tyrosine kinase 2 (TYK2) lead to phosphorylation and dimerization of STAT1 and STAT2, which forms a complex with interferon regulatory factor 9 (IRF9). The complex will translocate to the nucleus where they induce transcription of ISGs by the IFN-stimulated response element (ISRE). b Complement pathway (blue): Recognition of DENV by the mannose-binding lectin (MBL) complex will induce complement activation. Cleavage of C4 and C2 by MBL-associated serine protease-2 (MASP-2) make the C3 convertase and initiates the classical complement cascade, including the formation of C5 convertase and the C5b-9 membrane attack complex (MAC) to induce lysis, recruitment of phagocytes, and inflammation. c NS1 binding to TLR4 will induce vascular damage (purple)
